A compound

Properties:
- Formula: C5H9O9P
- Exact mass: 243.9984
- Mol weight: 244.09

Reactions:
- this compound <=> Erythrulose 1-phosphate + CO2 (R12610, EC 4.1.1.121)
- ATP + 3-Oxoisoapionate <=> ADP + this compound (R12616, EC 2.7.1.231)
- this compound + H2O <=> Glycolate + 3-Phospho-D-glycerate (R12802, EC 3.7.1.28)

Name of this compound: 3-Oxoisoapionate 4-phosphate
KEGG compound C22278
